Relations of Homo sapiens TBK1 in Comparative Toxicogenomics Database, through Pathway Commons
Gene-to-gene relations here were derived automatically, often by joining two papers through a shared chemical. They need not mean that one gene acts on the other.

TBK1 controls expression of IFNB1 [PMID 26861016].
TBK1 is affected by Delta(9)-tetrahydrocannabinol [PMID 30807757]; Glyphosate [PMID 31295307]; JWH-133 [PMID 30807757]; Phytolaccoside E [PMID 36460195]; Resveratrol [PMID 23452621]; acrolein [PMID 32699268]; acrylamide [PMID 32763439]; all-trans-retinoic acid [PMID 33167477]; alpha-pinene [PMID 32699268]; amlexanox [PMID 25321315]; aristolochic acid A [PMID 33212167]; benzo[a]pyrene diol epoxide I [PMID 19150397]; caffeine [PMID 35688186]; chrysin [PMID 19426678]; copper(II) sulfate [PMID 19549813]; curcumin [PMID 23452621]; cyclosporin A [PMID 25562108]; dicrotophos [PMID 28302478]; dioxygen [PMID 23452621]; eriodictyol [PMID 19426678]; ethyl methanesulfonate [PMID 23649840]; formaldehyde [PMID 20655997]; genistein [PMID 23452621]; ivermectin [PMID 32959892]; luteolin [PMID 19426678].
TBK1 is affected by methyl methanesulfonate [PMID 23649840]; o-anisidine [PMID 28089782]; oxybenzone [PMID 36581016]; ozone [PMID 32699268]; paracetamol [PMID 27761495]; perfluorooctane-1-sulfonic acid [PMID 27153767, 37528559]; quercetin [PMID 19426678]; sulindac [PMID 11093808]; tunicamycin [PMID 17127020, 29453283]; volatile organic compound [PMID 32699268].
TBK1 is in a complex with TRAF3 [PMID 14681455, 24622840].